# SAA2
Organism: Homo sapiens
Identifier: P0DJI9
Protein name: Serum amyloid A-2 protein

Regulation collected from pathway and interaction resources:
1. CEBPB (CCAAT/enhancer-binding protein beta) induces transcription of SAA2 [ExTRI, RegNetwork, TRED, TRRUST, DoRothEA confidence A; PMID 15812237, 8244997, 9570146]
2. NFKB1 (Nuclear factor NF-kappa-B p105 subunit) induces transcription of SAA2 [ExTRI, RegNetwork, TFactS, TRED, DoRothEA confidence A; PMID 15812237, 8244997, 9570146]
3. NFKB1 complex induces transcription of SAA2 [ExTRI, GEREDB, TFactS, TRRUST; PMID 15812237, 8244997, 9570146]
4. NFKB1+NFKB2 complex induces transcription of SAA2 [ExTRI, GEREDB, TFactS, TRRUST; PMID 15812237, 8244997, 9570146]
5. NFKB1+REL complex induces transcription of SAA2 [ExTRI, GEREDB, TFactS, TRRUST; PMID 15812237, 8244997, 9570146]
6. NFKB1+RELA complex induces transcription of SAA2 [ExTRI, GEREDB, TFactS, TRRUST; PMID 15812237, 8244997, 9570146]
7. NFKB1+RELB complex induces transcription of SAA2 [ExTRI, GEREDB, TFactS, TRRUST; PMID 15812237, 8244997, 9570146]
8. NFKB2 complex induces transcription of SAA2 [ExTRI, GEREDB, TFactS, TRRUST; PMID 15812237, 8244997, 9570146]
9. NFKB2+REL complex induces transcription of SAA2 [ExTRI, GEREDB, TFactS, TRRUST; PMID 15812237, 8244997, 9570146]
10. NFKB2+RELA complex induces transcription of SAA2 [ExTRI, GEREDB, TFactS, TRRUST; PMID 15812237, 8244997, 9570146]
11. NFKB2+RELB complex induces transcription of SAA2 [ExTRI, GEREDB, TFactS, TRRUST; PMID 15812237, 8244997, 9570146]
12. REL complex induces transcription of SAA2 [ExTRI, GEREDB, TFactS, TRRUST; PMID 15812237, 8244997, 9570146]
13. RELA complex induces transcription of SAA2 [ExTRI, GEREDB, TFactS, TRRUST; PMID 15812237, 8244997, 9570146]
14. RELA (Transcription factor p65) induces transcription of SAA2 [ExTRI, GEREDB, HOCOMOCO, RegNetwork, TFactS, TRED, TRRUST, DoRothEA confidence A; PMID 15812237, 8244997, 9570146]
15. RELA+RELB complex induces transcription of SAA2 [ExTRI, GEREDB, TFactS, TRRUST; PMID 15812237, 8244997, 9570146]
16. RELB complex induces transcription of SAA2 [ExTRI, GEREDB, TFactS, TRRUST; PMID 15812237, 8244997, 9570146]
17. REL+RELA complex induces transcription of SAA2 [ExTRI, GEREDB, TFactS, TRRUST; PMID 15812237, 8244997, 9570146]
18. REL+RELB complex induces transcription of SAA2 [ExTRI, GEREDB, TFactS, TRRUST; PMID 15812237, 8244997, 9570146]
19. CEBPA (CCAAT/enhancer-binding protein alpha) induces transcription of SAA2 [ExTRI, GEREDB, NTNU.Curated; PMID 15812237, 9570146]
20. CEBPD (CCAAT/enhancer-binding protein delta) induces transcription of SAA2 [ExTRI, NTNU.Curated; PMID 15812237, 9570146]
21. E2F4 (Transcription factor E2F4) regulates transcription of SAA2 [HTRIdb; PMID 17531812]

Intercellular roles and location: extracellular, secreted